Pathway figure: Kallistatin inhibits Wnt canonical pathway induced angiogenesis and inflammation
Paper: The Potential Role of Kallistatin in the Development of Abdominal Aortic Aneurysm. Jiaze Li, et al. Int J Mol Sci. 2016 Aug;17(8):1312. PMC5000709, F3
Candidate Homo sapiens genes, from OCR of the figure and alias matching: RAC1, CDC42, CTNNB1, GSK3B, NIN, LRP6, LRP5
Candidate Mus musculus genes, from OCR of the figure and alias matching: Rac1, Cdc42, Ctnnb1, Gsk3b, Nin, Lrp6, Lrp5

Caption: Kallistatin inhibits Wnt canonical pathway induced angiogenesis and inflammation. In the Wnt canonical pathways, mostly mediated by Wnt1, 3, 3a, 7a and 7b, Wnt/Fzd binding phosphorylates the associated co-receptor LRP5/6. This recruits Dsh which leads to binding of Axin at the membrane. Axin forms a degradation complex with APC, CK1α and GSK3β for β-catenin degradation. The recruitment binding of Axin to the membrane caused by Wnt/Fzd leads to an inactive degradation complex and the accumulation of β-catenin. The accumulated β-catenin mediates Wnt signaling by activating transcription factors, such as TCF, which induces transcription of genes, such as VEGF, ICAM-1 and TNF-α. Kallistatin binds to LRP6 and prevents LRP6 from phosphorylation which results in β-catenin degradation. Without β-catenin, Wnt canonical signaling is blocked. Abbreviation: AP-1—activator protein-1; APC—adenomatous polyposis coli; CAMKII—calmodulin dependent protein kinase; CK1α—casein kinase 1α; Dsh—the protein disheveled; GSK3β—glycogen synthase kinase-3β; ICAM-1—intracellulcar adhesion molecule-1; LRP5/6—low density lipoprotein receptor-related protein 5 or 6; PCP—planar cell polarity; OPG—osteoprotegerin; OPN—osteopontin; TCF—T-cell factor; TNF-α—tumor necrosis factor alpha; VEGF—vascular endothelial growth factor; the red arrow indicates increase in level; the tubular structure on the left represents cytoskeleton. The blue arrow lines indicate promotional activity; the red stop lines indicate inhibiting activity; the red dashed cross indicates degradation.
